gltBDF
Escherichia coli K-12 MG1655, RegulonDB 14.5

Location: 3354725-3361940, forward strand
Promoter sequences: the transcription start is the capital letter

Genes in order:
1. gltB (b3212): glutamate synthase subunit GltB
2. gltD (b3213): glutamate synthase subunit GltD
3. gltF (b3214): periplasmic protein GltF

Transcription units:
- gltB, gltD; repressed by Nac. Weak evidence, PMID 36685725.
- gltF; repressed by LeuO. Weak evidence.
- gltB, gltD, gltF, from promoter gltBp2 (sigma38), start -216 from gltB, sequence acatttctgtaccaataagcttgccatttgacctgtatcagctttcccgataagttggaaAtccgctggaagctttctgga; activated by AdiY, HdfR, Lrp-L-leucine, Lrp, GadE, IHF; repressed by [2Fe-2S] cluster, Nac, FNR, CRP-cyclic-AMP, ArgR-L-arginine. Confirmed evidence, PMID 17233899, 2448295, 10481090, 1447980, 16377617, 11121068, 21272324, 11395454, 18405378, 3326786, 14702398, 9236118.
- gltB, gltD, gltF, from promoter gltBp (sigma70), start -216 from gltB, sequence acatttctgtaccaataagcttgccatttgacctgtatcagctttcccgataagttggaaAtccgctggaagctttctgga; activated by HdfR, AdiY, IHF, GadE, Lrp, Lrp-L-leucine; repressed by [2Fe-2S] cluster, ArgR-L-arginine, CRP-cyclic-AMP, FNR, Nac. Confirmed evidence, PMID 17233899, 2448295, 10481090, 1447980, 16377617, 11121068, 21272324, 11395454, 18405378, 3326786, 14702398, 9236118.
